iSBO_1134: Translation
Organism: Shigella boydii Sb227
1 reaction and 1 gene.

- 2 H+ + Alpha-D-Ribose 5-phosphate + Uracil → H2O + Pseudouridine 5 phosphate C9H11N2O9P in the cytosol. Pseudouridylate synthase, encoded by sfhB.